ATP5F1C: pathway-derived functional interactions
Reactome functional interaction network. Organism: Homo sapiens.

- ATP5F1C is functionally linked, without direction, to [same complex, shared input] LONP1.
- ATP5F1C is functionally linked, without direction, to [same complex] ATP5F1A, ATP5F1B, ATP5F1D, ATP5F1E, ATP5MC1, ATP5MC2, ATP5MC3, ATP5ME, ATP5MF, ATP5MG, ATP5MJ, ATP5MK, ATP5PB, ATP5PD, ATP5PF, ATP5PO, DMAC2L, MT-ATP6, MT-ATP8.